# Dehydroepiandrosterone (made or released through UBASH3B)
Organism: Homo sapiens

Receptors in cell-cell communication lists:
ESR1 (Estrogen receptor): listed by CellPhoneDB v5; Signaling by Dehydroepiandrosterone; ligand-receptor
NR1I2 (Nuclear receptor subfamily 1 group I member 2): listed by CellPhoneDB v5; Signaling by Dehydroepiandrosterone; ligand-receptor
PPARA (Peroxisome proliferator-activated receptor alpha): listed by CellPhoneDB v5; Signaling by Dehydroepiandrosterone; ligand-receptor; PMID 18079279